Category: Golgi apparatus;Plasma membrane;Vesicles
Organism: Homo sapiens
Source: HPA subcellular, main location

Members (5):
- CMTM4, FMNL3, HCST, PRX, SLC43A1